Data on one enzyme class from the literature (BRENDA) (part 2 of 2)
Reaction: 5-methyltetrahydropteroyltri-L-glutamate + L-homocysteine = tetrahydropteroyltri-L-glutamate + L-methionine

Saint-Macary, M.E.; Barbisan, C.; Gagey, M.J.; Frelin, O.; Beffa, R.; Lebrun, M.H.; Droux, M. Methionine biosynthesis is essential for infection in the rice blast fungus Magnaporthe oryzae (2015), PLoS ONE, 10, e0111108.
Organisms: Pyricularia oryzae
Function: physiological function (on minimum medium, MET6 null mutants are auxotrophic for methionine. Even when grown in presence of excess methionine, mutants display developmental defects, such as reduced mycelium pigmentation, aerial hypha formation and sporulation, and metabolic signatures such as increased levels of cysteine, cystathionine, homocysteine, S-adenosylmethionine, S-adenosylhomocysteine while methionine and glutathione levels remain unchanged. the null mutant shows over-expression of CBS1 involved in the reversed transsulfuration pathway that metabolizes homocysteine into cysteine and SAM1 and SAHH1 involved in the methyl cycle. MET6 null mutants are non-pathogenic on both barley and rice leaves, and are defective in appressorium-mediated penetration and invasive infectious growth)

Wheatley, R.W.; Ng, K.K.S.; Kapoor, M. Fungal cobalamin-independent methionine synthase Insights from the model organism, Neurospora crassa (2016), Arch. Biochem. Biophys., 590, 125-137 .
Organisms: Neurospora crassa
Metals and ions: cadmium Cd2+ may replace the Zn2+ ion in the active site; Zinc Zn2+ bound in the C-terminal domain exhibits tetrahedral coordination with the side chains of His652, Cys654, Glu676 and Cys737
Crystal structure: structures of native MetE in complex with either Zn2+ or Cd2+, at resolution limits of 2.10 A and 1.88 A, respectively. The monomeric protein contains two domains, each containing a (betaalpha)8 barrel core, and a long alpha-helical segment spans the length of the protein, connecting the domains. Zn2+ bound in the C-terminal domain exhibits tetrahedral coordination with the side chains of His652, Cys654, Glu676 and Cys737
Temperature Stability [°C]: 65 10 min, stable

Romek, K.M.; Krzeminska, A.; Remaud, G.S.; Julien, M.; Paneth, P.; Robins, R.J. Insights into the role of methionine synthase in the universal 13C depletion in O- and N-methyl groups of natural products (2017), Arch. Biochem. Biophys., 635, 60-65 .
Organisms: synthetic construct
Function: physiological function (within L-methionine of natural origin, the S-methyl group is depleted in 13C by about 2% relative to the other positions in the molecule. Calculation predicts a strong normal 13C kinetic isotope effect (1.087) associated with methionine synthase. Depletion in 13C in the S-methyl of L-methionine during biosynthesis is an important factor contributing to the general depletion seen in many O-methyl and N-methyl groups of natural products)

Sahu, U.; Rajendra, V.K.H.; Kapnoor, S.S.; Bhagavat, R.; Chandra, N.; Rangarajan, P.N. Methionine synthase is localized to the nucleus in Pichia pastoris and Candida albicans and to the cytoplasm in Saccharomyces cerevisiae (2017), J. Biol. Chem., 292, 14730-14746 .
Organisms: Komagataella pastoris
Function: physiological function (a strain carrying a deletion of the MET6 gene exhibits methionine as well as adenine auxotrophy. Methionine synthase targeted to the cytoplasm via a heterologous nuclear export signal, is expressed at very low levels and is unable to reverse methionine and adenine auxotrophy of a Met6 deletion strain)
Localisation: nucleus (nuclear localization is abrogated by the deletion of 107 C-terminal amino acids or the R742A mutation)
Variants: D113R (mutation abrogate nuclear localization); R742A (nuclear localization is abrogated by the deletion of 107 C-terminal amino acids or the R742A mutation)
Subunits: dimer-like configuration in which Arg-742 of a monomer forms a salt bridge with Asp-113 of another monomer, in silico analysis

Ju, C.; Kong, D.; Lee, Y.; Ge, G.; Song, Y.; Liu, J.; Kwak, J.M. Methionine synthase 1 provides methionine for activation of the GLR3.5 Ca2+ channel and regulation of germination in Arabidopsis (2020), J. Exp. Bot., 71, 178-187 .
Organisms: Arabidopsis thaliana
Function: physiological function (methionine synthase MS1 synthesizes the Met required for the activation of AtGLR3.5 Ca2+ channels whose expression is up-regulated during germination. Met synthesized via AtMS1 acts upstream of the AtGLR3.5-mediated Ca2+ signal and regulates the expression of ABI4, a major regulator in the abscisic acid response in seeds)

Endo, S.; Maeda, T.; Kawame, T.; Iwai, N.; Wachi, M. RNase E/G-dependent degradation of metE mRNA, encoding methionine synthase, in Corynebacterium glutamicum (2019), J. Gen. Appl. Microbiol., 65, 47-52 .
Organisms: Corynebacterium glutamicum, Corynebacterium glutamicum ATCC 31831
Function: physiological function (MetE is overexpressed in mutant cells lacking RNase E/G grown on various carbon sources. The level of MetE mRNA is also approximately 6- to 10fold higher in the RNase E/G mutant strain than in the wild-type strain. The half-life of MetE mRNA is approximately 4.2 times longer in the RNase E/G mutant than in the wild-type strain) [Corynebacterium glutamicum]

Ubhi, D.; Robertus, J. The cobalamin-independent methionine synthase enzyme captured in a substrate-induced closed conformation (2015), J. Mol. Biol., 427, 901-909 .
Organisms: Candida albicans
Function: physiological function substrate binding reorders the conformation of apo-Met6p to facilitate a direct SN2-type methylation reaction. The closed active site desolvates the active site save one water that serves as a conduit from His707 to protonate the tetrahydrofolate N5. Oscillations around the Zn cluster allow the thiolate to attack the methyl group and the protonated tetrahydrofolate is already activated as a reasonable leaving group. The transition state is likely to be a classic pyramidal structure with 3 methyl hydrogens in a plane and the incoming thiolate and departing tetrahydrofolate amine as axial ligands
Crystal structure: ternary complex with both substrates bound in a closed form of the enzyme. The closing is described in terms of a hinge between the N- and C-terminal TIM barrels and a rearrangement of key loops within the C domain

Ellis, K.A.; Cohen, N.R.; Moreno, C.; Marchetti, A. Cobalamin-independent methionine synthase distribution and influence on vitamin B12 growth requirements in marine diatoms (2017), Protist, 168, 32-47 .
Organisms: Fragilariopsis cylindrus
Function: physiological function (presence of B12-independent version of methionine synthase, METE, allows Fragilariopsis cylindrus to grow in the absence of B12)

Enzyme: EC 2.1.1.14: 5-methyltetrahydropteroyltriglutamate-homocysteine S-methyltransferase.
Saint-Macary 2015, Names used: Met6
Wheatley 2016, Protein: Q8X1E4
Wheatley 2016, Names used: Met-8; MetE
Sahu 2017, Protein: A0A1B2JIW1
Sahu 2017, Names used: Met6
Ju 2020, Protein: MS1 (O50008)
Ju 2020, Names used: MS1
Endo 2019, Names used: MetE [Corynebacterium glutamicum]
Ubhi 2015b, Protein: MET6 (P82610)
Ubhi 2015b, Names used: Met6
Ellis 2017, Protein: A0A077D1A3
Ellis 2017, Names used: MetE